Organism: Homo sapiens

Receptors in cell-cell communication lists:
1. IL20RA (Interleukin-20 receptor subunit alpha): listed by Baccin 2019 (via LIANA), CellCall (via LIANA), CellTalkDB, ConnectomeDB2025, Guide to Pharmacology (via LIANA), Kirouac 2010 (via LIANA), LRdb, NicheNet v1, NicheNet v2, OmniPath ligrecextra, Qiao 2014, Ramilowski 2015, connectomeDB2020, iTALK; secreted ligand; literature supported; stimulation; cytokine; PMID 12974481, 11564763, 12351624, 17208301, 23331499, 18988627
2. IL20RB (Interleukin-20 receptor subunit beta): listed by CellCall (via LIANA), CellTalkDB, ConnectomeDB2025, Guide to Pharmacology (via LIANA), LRdb, NicheNet v1, NicheNet v2, OmniPath ligrecextra, Qiao 2014, Ramilowski 2015, connectomeDB2020, iTALK; secreted ligand; literature supported; stimulation; cytokine; PMID 12974481, 11564763, 12351624, 22802649, 17208301, 14580208, 23331499
3. IL20RA+IL20RB: listed by CellChatDB (via LIANA), CellChatDB v2, CellPhoneDB (via LIANA), CellPhoneDB v5, Cellinker (via LIANA), ICELLNET (via LIANA), ICELLNET v2, LIANA consensus, OmniPath ligrecextra; IL10 signalling; secreted signaling; KEGG: hsa04060; Signaling by Interleukin; ligand-receptor; Cytokine: type 2; PMID 15032600, 11564763, 12974481

Ligand: IL19
Protein name: Interleukin-19